Caption: Potential targets in the calcium-calcineurin signaling pathway and some compounds that exhibit antifungal activity by themselves or in combination with antifungal drugs through interference with these potential targets. CaM, calmodulin; CN, calcineurin; ER, endoplasmic reticulum; *, compound is in clinical therapeutic use.
Paper: Components of the Calcium-Calcineurin Signaling Pathway in Fungal Cells and Their Potential as Antifungal Targets. Shuyuan Liu, et al. Eukaryot Cell. 2015 Apr;14(4):324-334. PMC4385803, F2
Pathway figure: Potential targets in the calcium-calcineurin signaling pathway and some compounds that exhibit antifungal activity by themselves or in combination with antifungal drugs through interference with these potential targets
